Organisms with evidence: not recorded in this copy
Source: MetaCyc

Reactions in order:
1. sulfate + galena + 2 H+ => anglesite + hydrogen sulfide
   no enzyme is linked to this step in the database

The pathway described above is: galena oxidation

Identifier: P301-PWY
Synonyms: oxidation of galena
Pathway class: Chemoautotrophic Energy Metabolism
Expected taxonomic range: Bacteria
